Gpcpd1 (MGI:MGI:104898)
Organism: Mus musculus
Type: Gene Ontology causal activity model

Annotated activities:
- Gpcpd1 has glycerophosphocholine phosphodiesterase activity [PMID 20576599]
- Gpcpd1 acts causally upstream of or within skeletal muscle tissue development [PMID 20576599]
Other statements:
- Gpcpd1 (located in cytoplasm) [PMID 20576599]